Zhuang2011 - Ecoli FBA with membrane economics (BioModels MODEL1105030000): Nitrogen Metabolism
Organism: Escherichia coli
13 reactions and 16 genes.

reaction | equation | compartment | EC | gene rule | PMID
4 2 Aminoethyl 1 2 benzenedioloxygen oxidoreductase deaminating flavin containing | Dopamine + H2O + O2 → 3-4-Dihydroxyphenylacetaldehyde + Hydrogen-peroxide + Ammonium | periplasm | 1.4.3.21, 1.4.3.4, 1.4.9.2 | tynA [b1386] | -
allantoinase | Allantoin + H2O → Allantoate + H | cytoplasm | 3.5.2.5 | allB [b0512] | -
Cyanate aminohydrolase | Cyanate + 3 H + Bicarbonate → 2 CO2 + Ammonium | cytoplasm | 4.2.1.104 | cynS [b0340] | -
NADHflavorubredoxin oxidoreductase | H + Nicotinamide-adenine-dinucleotide--reduced + 2 Nitric-oxide → H2O + Nitrous-oxide + Nicotinamide-adenine-dinucleotide | cytoplasm | 1.7.1.14 | norV [b2710] and norW [b2711] | -
Nitrate reductase Ubiquinol 8 | Nitrate [periplasm] + Ubiquinol-8 [cytoplasm] → H2O [periplasm] + Nitrite [periplasm] + Ubiquinone-8 [cytoplasm] | several | - | (napB [b2203] and napA [b2206]) and napC [b2202] and napG [b2205] and napH [b2204] | -
nitrite Reductase Ubiquinole 8 periplasm | 2 H [periplasm] + Nitrite [periplasm] + 3 Ubiquinol-8 [cytoplasm] → 2 H2O [periplasm] + Ammonium [periplasm] + 3 Ubiquinone-8 [cytoplasm] | several | - | nrfA [b4070] and nrfB [b4071] and nrfC [b4072] and nrfD [b4073] | -
nitrite Reductase Menaquinole 8 periplasm | 2 H [periplasm] + 3 Menaquinol-8 [cytoplasm] + Nitrite [periplasm] → 2 H2O [periplasm] + 3 Menaquinone-8 [cytoplasm] + Ammonium [periplasm] | several | - | nrfA [b4070] and nrfB [b4071] and nrfC [b4072] and nrfD [b4073] | -
Nitrate reductase Menaquinol 8  periplasm | Menaquinol-8 [cytoplasm] + Nitrate [periplasm] → H2O [periplasm] + Menaquinone-8 [cytoplasm] + Nitrite [periplasm] | several | 1.7.99.4 | (napB [b2203] and napA [b2206]) and napC [b2202] | -
nitric oxide dioxygenase | Nicotinamide-adenine-dinucleotide--reduced + 2 Nitric-oxide + 2 O2 → H + Nicotinamide-adenine-dinucleotide + 2 Nitrate | cytoplasm | 1.14.12.17 | hmp [b2552] | -
nitric oxide dioxygenase | Nicotinamide-adenine-dinucleotide-phosphate--reduced + 2 Nitric-oxide + 2 O2 → H + Nicotinamide-adenine-dinucleotide-phosphate + 2 Nitrate | cytoplasm | 1.14.12.17 | hmp [b2552] | -
Phenethylamine oxidase | H2O + O2 + Phenethylamine → Hydrogen-peroxide + Ammonium + Phenylacetaldehyde | periplasm | 1.4.3.21, 1.4.3.22, 1.4.3.4 | tynA [b1386] | -
Tyramineoxygen oxidoreductase deaminating flavin containing  periplasm | H2O + O2 + Tyramine → 4-Hydroxyphenylacetaldehyde + Hydrogen-peroxide + Ammonium | periplasm | 1.4.3.21, 1.4.3.22, 1.4.3.4 | tynA [b1386] | -
Ureidoglycolate hydrolase | H2O + 2 H + Ureidoglycolate → CO2 + Glyoxylate + 2 Ammonium | cytoplasm | 3.5.1.116, 3.5.3.19 | allA [b0505] | -

Genes: tynA, allB, cynS, norV, norW, napB, napA, napC, napG, napH, hmp, nrfA, nrfB, nrfC, nrfD, allA